6-(4-diethylamino)phenyl-7-chloro-5,8-quinolinedione
Mus musculus, Comparative Toxicogenomics Database, MeSH C454039

6-(4-diethylamino)phenyl-7-chloro-5,8-quinolinedione results in increased expression of mRNA:
- Cyp1a1 (PMID 11710520)

Interactions in context:
- Cycloheximide promotes the reaction [6-(4-diethylamino)phenyl-7-chloro-5,8-quinolinedione results in increased expression of CYP1A1 mRNA] (PMID 11710520)
- Tetradecanoylphorbol Acetate promotes the reaction [6-(4-diethylamino)phenyl-7-chloro-5,8-quinolinedione results in increased expression of CYP1A1 mRNA] (PMID 11710520)
